2-Oxo-5-methylthiopentanoic acid (cpd17401) in ModelSEED biochemistry

formula C6H9O3S, charge -1; SMILES CSCCCC(=O)C(=O)[O-]; InChIKey MPJMAJLPWRBNBU-UHFFFAOYSA-M

Synonyms: 2-(5-methylsulfanyl)oxopentanoate; 2-oxo-5-methylthiopentanoate; 2-oxo-5-methylthiopentanoic-acid; 5-(Methylthio)-2-oxo-pentanoic acid; 5-(methylsulfanyl)-2-oxopentanoate; 5-(methylthio)-2-oxopentanoate; 5-(methylthio)-2-oxopentanoic-acid; 5-methylthio-2-oxopentanoate

KEGG C17211; MetaCyc 2-OXO-5-METHYLTHIOPENTANOIC-ACID; ChEBI 58815

Formed in:
- 3-(2'-Methylthio)ethylmalate => CO2 + H+ + 2-Oxo-5-methylthiopentanoic acid (rxn14172, EC 1.1.1.-)
- H+ + 2-[2-(methylsulfanyl)ethyl]-3-oxobutanedioate => CO2 + 2-Oxo-5-methylthiopentanoic acid (rxn43041)
Consumed in:
- L-Amino acid + 2-Oxo-5-methylthiopentanoic acid <=> 2-Oxo acid + Homomethionine (rxn14118, EC 2.6.1.-)
- H2O + Acetyl-CoA + 2-Oxo-5-methylthiopentanoic acid <=> CoA + H+ + 2-(3'-Methylthio)propylmalate (rxn14183, EC 2.3.3.-, 2.3.3.17)
- 2-Oxo-5-methylthiopentanoic acid + Amino-Acids-20 <=> Homomethionine + 2-Oxo-carboxylates (rxn23780, EC 2.6.1.-)
- Acetyl-CoA + 2-Oxo-5-methylthiopentanoic acid => CoA + 2-(3'-Methylthio)propylmalate (rxn31068)
- L-Methionine + 2-Oxo-5-methylthiopentanoic acid <=> 4-methylthio 2-oxobutyrate + Homomethionine (rxn37767, EC 2.6.1.-)
- L-Alanine + 2-Oxo-5-methylthiopentanoic acid <=> Pyruvate + Homomethionine (rxn37768, EC 2.6.1.-)